epigallocatechin gallate (part 3 of 12)
Homo sapiens, Comparative Toxicogenomics Database, MeSH C045651

- [potassium chromate(VI) co-treated with epigallocatechin gallate] results in decreased expression of CFLAR mRNA (PMID 22079256)
- [potassium chromate(VI) co-treated with epigallocatechin gallate] results in decreased expression of CHAC1 mRNA (PMID 22079256)
- [potassium chromate(VI) co-treated with epigallocatechin gallate] results in decreased expression of CHAC2 mRNA (PMID 22079256)
- [potassium chromate(VI) co-treated with epigallocatechin gallate] results in decreased expression of CHCHD1 mRNA (PMID 22079256)
- [potassium chromate(VI) co-treated with epigallocatechin gallate] results in decreased expression of CHD6 mRNA (PMID 22079256)
- [potassium chromate(VI) co-treated with epigallocatechin gallate] results in decreased expression of CHD7 mRNA (PMID 22079256)
- [potassium chromate(VI) co-treated with epigallocatechin gallate] results in decreased expression of CHD9 mRNA (PMID 22079256)
- [potassium chromate(VI) co-treated with epigallocatechin gallate] results in decreased expression of CHMP6 mRNA (PMID 22079256)
- [potassium chromate(VI) co-treated with epigallocatechin gallate] results in decreased expression of CHST11 mRNA (PMID 22079256)
- [potassium chromate(VI) co-treated with epigallocatechin gallate] results in decreased expression of CHST15 mRNA (PMID 22079256)
- [potassium chromate(VI) co-treated with epigallocatechin gallate] results in increased expression of CIART mRNA (PMID 22079256)
- [potassium chromate(VI) co-treated with epigallocatechin gallate] results in decreased expression of CISD1 mRNA (PMID 22079256)
- [potassium chromate(VI) co-treated with epigallocatechin gallate] results in increased expression of CIZ1 mRNA (PMID 22079256)
- [potassium chromate(VI) co-treated with epigallocatechin gallate] results in decreased expression of CKAP5 mRNA (PMID 22079256)
- [potassium chromate(VI) co-treated with epigallocatechin gallate] results in decreased expression of CKS2 mRNA (PMID 22079256)
- [potassium chromate(VI) co-treated with epigallocatechin gallate] results in decreased expression of CLASP1 mRNA (PMID 22079256)
- [potassium chromate(VI) co-treated with epigallocatechin gallate] results in decreased expression of CLDN7 mRNA (PMID 22079256)
- [potassium chromate(VI) co-treated with epigallocatechin gallate] results in increased expression of CLK1 mRNA (PMID 22079256)
- [potassium chromate(VI) co-treated with epigallocatechin gallate] results in increased expression of CLK3 mRNA (PMID 22079256)
- [potassium chromate(VI) co-treated with epigallocatechin gallate] results in decreased expression of CLMN mRNA (PMID 22079256)
- [potassium chromate(VI) co-treated with epigallocatechin gallate] results in decreased expression of CLMP mRNA (PMID 22079256)
- [Gallic Acid co-treated with gallocatechol co-treated with epigallocatechin gallate co-treated with epicatechin gallate] affects the reaction [Hydrogen Peroxide affects the expression of CLOCK mRNA] (PMID 29061316)
- [Gallic Acid co-treated with gallocatechol co-treated with epigallocatechin gallate co-treated with epicatechin gallate] affects the reaction [Hydrogen Peroxide affects the expression of CLOCK protein] (PMID 29061316)
- [potassium chromate(VI) co-treated with epigallocatechin gallate] results in decreased expression of CLOCK mRNA (PMID 22079256)
- [potassium chromate(VI) co-treated with epigallocatechin gallate] results in increased expression of CLP1 mRNA (PMID 22079256)
- [potassium chromate(VI) co-treated with epigallocatechin gallate] results in decreased expression of CLPB mRNA (PMID 22079256)
- [potassium chromate(VI) co-treated with epigallocatechin gallate] results in decreased expression of CLTCL1 mRNA (PMID 22079256)
- [potassium chromate(VI) co-treated with epigallocatechin gallate] results in decreased expression of CMAS mRNA (PMID 22079256)
- [potassium chromate(VI) co-treated with epigallocatechin gallate] results in decreased expression of CMIP mRNA (PMID 22079256)
- [potassium chromate(VI) co-treated with epigallocatechin gallate] results in decreased expression of CNKSR2 mRNA (PMID 22079256)
- [potassium chromate(VI) co-treated with epigallocatechin gallate] results in decreased expression of CNKSR3 mRNA (PMID 22079256)
- [potassium chromate(VI) co-treated with epigallocatechin gallate] results in decreased expression of CNNM1 mRNA (PMID 22079256)
- [potassium chromate(VI) co-treated with epigallocatechin gallate] results in decreased expression of CNOT11 mRNA (PMID 22079256)
- [potassium chromate(VI) co-treated with epigallocatechin gallate] results in decreased expression of CNOT2 mRNA (PMID 22079256)
- [potassium chromate(VI) co-treated with epigallocatechin gallate] results in decreased expression of CNOT6L mRNA (PMID 22079256)
- [potassium chromate(VI) co-treated with epigallocatechin gallate] results in decreased expression of CNTLN mRNA (PMID 22079256)
- [potassium chromate(VI) co-treated with epigallocatechin gallate] results in decreased expression of COA3 mRNA (PMID 22079256)
- [potassium chromate(VI) co-treated with epigallocatechin gallate] results in decreased expression of COA6 mRNA (PMID 22079256)
- [potassium chromate(VI) co-treated with epigallocatechin gallate] results in decreased expression of COG2 mRNA (PMID 22079256)
- [potassium chromate(VI) co-treated with epigallocatechin gallate] results in decreased expression of COG6 mRNA (PMID 22079256)
- [potassium chromate(VI) co-treated with epigallocatechin gallate] results in decreased expression of COG7 mRNA (PMID 22079256)
- [potassium chromate(VI) co-treated with epigallocatechin gallate] results in increased expression of COL6A1 mRNA (PMID 22079256)
- [potassium chromate(VI) co-treated with epigallocatechin gallate] results in decreased expression of COP1 mRNA (PMID 22079256)
- [potassium chromate(VI) co-treated with epigallocatechin gallate] results in decreased expression of COQ2 mRNA (PMID 22079256)
- [potassium chromate(VI) co-treated with epigallocatechin gallate] results in decreased expression of COQ5 mRNA (PMID 22079256)
- [potassium chromate(VI) co-treated with epigallocatechin gallate] results in decreased expression of COQ9 mRNA (PMID 22079256)
- [potassium chromate(VI) co-treated with epigallocatechin gallate] results in increased expression of COTL1 mRNA (PMID 22079256)
- [potassium chromate(VI) co-treated with epigallocatechin gallate] results in decreased expression of COX17 mRNA (PMID 22079256)
- [Gallic Acid co-treated with gallocatechol co-treated with epigallocatechin gallate co-treated with epicatechin gallate] inhibits the reaction [Hydrogen Peroxide results in decreased expression of COX2 protein] (PMID 29061316)
- [Gallic Acid co-treated with gallocatechol co-treated with epigallocatechin gallate co-treated with epicatechin gallate] inhibits the reaction [Hydrogen Peroxide results in decreased expression of COX4 protein] (PMID 29061316)
- [Gallic Acid co-treated with gallocatechol co-treated with epigallocatechin gallate co-treated with epicatechin gallate] inhibits the reaction [Hydrogen Peroxide results in decreased expression of COX6C mRNA] (PMID 29061316)
- [potassium chromate(VI) co-treated with epigallocatechin gallate] results in decreased expression of COXFA4L3 mRNA (PMID 22079256)
- [potassium chromate(VI) co-treated with epigallocatechin gallate] results in decreased expression of CPA3 mRNA (PMID 22079256)
- [potassium chromate(VI) co-treated with epigallocatechin gallate] results in decreased expression of CPEB2 mRNA (PMID 22079256)
- [potassium chromate(VI) co-treated with epigallocatechin gallate] results in decreased expression of CPLANE1 mRNA (PMID 22079256)
- [potassium chromate(VI) co-treated with epigallocatechin gallate] results in decreased expression of CPNE8 mRNA (PMID 22079256)
- [potassium chromate(VI) co-treated with epigallocatechin gallate] results in decreased expression of CPSF3 mRNA (PMID 22079256)
- [potassium chromate(VI) co-treated with epigallocatechin gallate] results in decreased expression of CPTP mRNA (PMID 22079256)
- [potassium chromate(VI) co-treated with epigallocatechin gallate] results in decreased expression of CRADD mRNA (PMID 22079256)
- 2-(4-morpholinyl)-8-phenyl-4H-1-benzopyran-4-one inhibits the reaction [[Gallic Acid co-treated with gallocatechol co-treated with epigallocatechin gallate co-treated with epicatechin gallate] inhibits the reaction [Hydrogen Peroxide results in decreased phosphorylation of CREB1 protein]] (PMID 29061316)
- [Gallic Acid co-treated with gallocatechol co-treated with epigallocatechin gallate co-treated with epicatechin gallate] inhibits the reaction [Hydrogen Peroxide results in decreased phosphorylation of CREB1 protein] (PMID 29061316)
- [potassium chromate(VI) co-treated with epigallocatechin gallate] results in decreased expression of CREB1 mRNA (PMID 22079256)
- [potassium chromate(VI) co-treated with epigallocatechin gallate] results in decreased expression of CREB3L1 mRNA (PMID 22079256)
- [potassium chromate(VI) co-treated with epigallocatechin gallate] results in increased expression of CREBRF mRNA (PMID 22079256)
- [potassium chromate(VI) co-treated with epigallocatechin gallate] results in increased expression of CREBZF mRNA (PMID 22079256)
- [potassium chromate(VI) co-treated with epigallocatechin gallate] results in decreased expression of CROT mRNA (PMID 22079256)
- [Gallic Acid co-treated with gallocatechol co-treated with epigallocatechin gallate co-treated with epicatechin gallate] affects the reaction [Hydrogen Peroxide affects the expression of CRY1 mRNA] (PMID 29061316)
- [Gallic Acid co-treated with gallocatechol co-treated with epigallocatechin gallate co-treated with epicatechin gallate] affects the reaction [Hydrogen Peroxide affects the expression of CRY2 mRNA] (PMID 29061316)
- [potassium chromate(VI) co-treated with epigallocatechin gallate] results in decreased expression of CRYAB mRNA (PMID 22079256)
- [potassium chromate(VI) co-treated with epigallocatechin gallate] results in increased expression of CRYBB2 mRNA (PMID 22079256)
- [potassium chromate(VI) co-treated with epigallocatechin gallate] results in decreased expression of CRYZL1 mRNA (PMID 22079256)
- [potassium chromate(VI) co-treated with epigallocatechin gallate] results in increased expression of CSNK2A2 mRNA (PMID 22079256)
- [potassium chromate(VI) co-treated with epigallocatechin gallate] results in decreased expression of CSPG4 mRNA (PMID 22079256)
- [potassium chromate(VI) co-treated with epigallocatechin gallate] results in decreased expression of CTIF mRNA (PMID 22079256)
- epigallocatechin gallate inhibits the reaction [sodium arsenite results in increased expression of CTNNB1 protein] (PMID 38146662)
- [potassium chromate(VI) co-treated with epigallocatechin gallate] results in decreased expression of CTNS mRNA (PMID 22079256)
- [potassium chromate(VI) co-treated with epigallocatechin gallate] results in decreased expression of CTPS1 mRNA (PMID 22079256)
- [potassium chromate(VI) co-treated with epigallocatechin gallate] results in decreased expression of CTPS2 mRNA (PMID 22079256)
- [potassium chromate(VI) co-treated with epigallocatechin gallate] results in decreased expression of CXCL1 mRNA (PMID 22079256)
- [potassium chromate(VI) co-treated with epigallocatechin gallate] results in decreased expression of CXCL10 mRNA (PMID 22079256)
- epigallocatechin gallate inhibits the reaction [Acetylmuramyl-Alanyl-Isoglutamine results in increased expression of and results in increased secretion of CXCL8 protein] (PMID 18413660)
- epigallocatechin gallate inhibits the reaction [IL1B protein results in increased secretion of CXCL8 protein] (PMID 18377686)
- [potassium chromate(VI) co-treated with epigallocatechin gallate] results in decreased expression of CXXC5 mRNA (PMID 22079256)
- [potassium chromate(VI) co-treated with epigallocatechin gallate] results in decreased expression of CYB561D2 mRNA (PMID 22079256)
- [potassium chromate(VI) co-treated with epigallocatechin gallate] results in increased expression of CYB5D1 mRNA (PMID 22079256)
- epigallocatechin gallate inhibits the reaction [Hydrogen Peroxide results in increased expression of CYFIP2 mRNA] (PMID 39667565)
- epigallocatechin gallate inhibits the reaction [Hydrogen Peroxide results in increased expression of CYFIP2 protein] (PMID 39667565)
- epigallocatechin gallate inhibits the reaction [Tetrachlorodibenzodioxin results in increased expression of CYP1A1 mRNA] (PMID 14558788)
- [potassium chromate(VI) co-treated with epigallocatechin gallate] results in decreased expression of CYP1B1 mRNA (PMID 22079256)
- [potassium chromate(VI) co-treated with epigallocatechin gallate] results in increased expression of CYP27B1 mRNA (PMID 22079256)
- epigallocatechin gallate inhibits the reaction [Acrylamide results in increased expression of CYP2E1 protein] (PMID 24508477)
- [epigallocatechin gallate co-treated with leptomycin B] results in increased expression of CYP3A4 mRNA (PMID 25922640)
- [potassium chromate(VI) co-treated with epigallocatechin gallate] results in decreased expression of CYREN mRNA (PMID 22079256)
- [potassium chromate(VI) co-treated with epigallocatechin gallate] results in decreased expression of CYRIB mRNA (PMID 22079256)
- [potassium chromate(VI) co-treated with epigallocatechin gallate] results in decreased expression of CYTH3 mRNA (PMID 22079256)
- [potassium chromate(VI) co-treated with epigallocatechin gallate] results in decreased expression of DAAM1 mRNA (PMID 22079256)
- [potassium chromate(VI) co-treated with epigallocatechin gallate] results in decreased expression of DAB2 mRNA (PMID 22079256)
- [potassium chromate(VI) co-treated with epigallocatechin gallate] results in decreased expression of DAPK1 mRNA (PMID 22079256)
- [potassium chromate(VI) co-treated with epigallocatechin gallate] results in decreased expression of DAPK3 mRNA (PMID 22079256)
- [potassium chromate(VI) co-treated with epigallocatechin gallate] results in decreased expression of DARS2 mRNA (PMID 22079256)
- [potassium chromate(VI) co-treated with epigallocatechin gallate] results in decreased expression of DCBLD1 mRNA (PMID 22079256)
- [potassium chromate(VI) co-treated with epigallocatechin gallate] results in decreased expression of DCLK2 mRNA (PMID 22079256)
- [potassium chromate(VI) co-treated with epigallocatechin gallate] results in decreased expression of DCLRE1A mRNA (PMID 22079256)
- [potassium chromate(VI) co-treated with epigallocatechin gallate] results in decreased expression of DCUN1D4 mRNA (PMID 22079256)
- [potassium chromate(VI) co-treated with epigallocatechin gallate] results in decreased expression of DDHD1 mRNA (PMID 22079256)
- 2-(2-amino-3-methoxyphenyl)-4H-1-benzopyran-4-one inhibits the reaction [[epigallocatechin gallate co-treated with Celecoxib] results in increased expression of DDIT3 mRNA] (PMID 16463383)
- 2-(2-amino-3-methoxyphenyl)-4H-1-benzopyran-4-one inhibits the reaction [[epigallocatechin gallate co-treated with Celecoxib] results in increased expression of DDIT3 protein] (PMID 16463383)
- [epigallocatechin gallate co-treated with Celecoxib] results in increased expression of DDIT3 mRNA (PMID 16463383)
- [epigallocatechin gallate co-treated with Celecoxib] results in increased expression of DDIT3 protein (PMID 16463383)
- [potassium chromate(VI) co-treated with epigallocatechin gallate] results in increased expression of DDIT3 mRNA (PMID 22079256)
- [Sulindac co-treated with epigallocatechin gallate] results in increased expression of DDIT3 mRNA (PMID 12628509)
- U 0126 inhibits the reaction [[epigallocatechin gallate co-treated with Celecoxib] results in increased expression of DDIT3 mRNA] (PMID 16463383)
- U 0126 inhibits the reaction [[epigallocatechin gallate co-treated with Celecoxib] results in increased expression of DDIT3 protein] (PMID 16463383)
- [potassium chromate(VI) co-treated with epigallocatechin gallate] results in decreased expression of DDX10 mRNA (PMID 22079256)
- [potassium chromate(VI) co-treated with epigallocatechin gallate] results in decreased expression of DDX60 mRNA (PMID 22079256)
- [potassium chromate(VI) co-treated with epigallocatechin gallate] results in decreased expression of DENND2B mRNA (PMID 22079256)
- [potassium chromate(VI) co-treated with epigallocatechin gallate] results in increased expression of DENND2C mRNA (PMID 22079256)
- [potassium chromate(VI) co-treated with epigallocatechin gallate] results in decreased expression of DENND2D mRNA (PMID 22079256)
- [potassium chromate(VI) co-treated with epigallocatechin gallate] results in decreased expression of DENND3 mRNA (PMID 22079256)
- [potassium chromate(VI) co-treated with epigallocatechin gallate] results in decreased expression of DENND4A mRNA (PMID 22079256)
- [potassium chromate(VI) co-treated with epigallocatechin gallate] results in decreased expression of DENND4C mRNA (PMID 22079256)
- [potassium chromate(VI) co-treated with epigallocatechin gallate] results in decreased expression of DENND6A mRNA (PMID 22079256)
- [potassium chromate(VI) co-treated with epigallocatechin gallate] results in decreased expression of DENR mRNA (PMID 22079256)
- [potassium chromate(VI) co-treated with epigallocatechin gallate] results in decreased expression of DEPDC4 mRNA (PMID 22079256)
- [potassium chromate(VI) co-treated with epigallocatechin gallate] results in decreased expression of DEPDC7 mRNA (PMID 22079256)
- [potassium chromate(VI) co-treated with epigallocatechin gallate] results in decreased expression of DET1 mRNA (PMID 22079256)
- [potassium chromate(VI) co-treated with epigallocatechin gallate] results in decreased expression of DGKD mRNA (PMID 22079256)
- [potassium chromate(VI) co-treated with epigallocatechin gallate] results in decreased expression of DGKH mRNA (PMID 22079256)
- epigallocatechin gallate binds to and results in decreased activity of DHFR protein (PMID 20054477)
- [potassium chromate(VI) co-treated with epigallocatechin gallate] results in increased expression of DHFR mRNA (PMID 22079256)
- [potassium chromate(VI) co-treated with epigallocatechin gallate] results in decreased expression of DHX32 mRNA (PMID 22079256)
- [potassium chromate(VI) co-treated with epigallocatechin gallate] results in decreased expression of DHX35 mRNA (PMID 22079256)
- [potassium chromate(VI) co-treated with epigallocatechin gallate] results in decreased expression of DHX57 mRNA (PMID 22079256)
- [potassium chromate(VI) co-treated with epigallocatechin gallate] results in decreased expression of DIAPH3 mRNA (PMID 22079256)
- [potassium chromate(VI) co-treated with epigallocatechin gallate] results in decreased expression of DIMT1L mRNA (PMID 22079256)
- [potassium chromate(VI) co-treated with epigallocatechin gallate] results in decreased expression of DIO2 mRNA (PMID 22079256)
- [potassium chromate(VI) co-treated with epigallocatechin gallate] results in decreased expression of DIP2A mRNA (PMID 22079256)
- [potassium chromate(VI) co-treated with epigallocatechin gallate] results in decreased expression of DIP2B mRNA (PMID 22079256)
- [potassium chromate(VI) co-treated with epigallocatechin gallate] results in decreased expression of DIS3L mRNA (PMID 22079256)
- [potassium chromate(VI) co-treated with epigallocatechin gallate] results in decreased expression of DISP1 mRNA (PMID 22079256)
- [potassium chromate(VI) co-treated with epigallocatechin gallate] results in decreased expression of DIXDC1 mRNA (PMID 22079256)
- [potassium chromate(VI) co-treated with epigallocatechin gallate] results in decreased expression of DKK1 mRNA (PMID 22079256)
- [potassium chromate(VI) co-treated with epigallocatechin gallate] results in decreased expression of DLD mRNA (PMID 22079256)
- [potassium chromate(VI) co-treated with epigallocatechin gallate] results in decreased expression of DLEU2 mRNA (PMID 22079256)
- [potassium chromate(VI) co-treated with epigallocatechin gallate] results in decreased expression of DLG1 mRNA (PMID 22079256)
- [potassium chromate(VI) co-treated with epigallocatechin gallate] results in decreased expression of DLGAP5 mRNA (PMID 22079256)
- [potassium chromate(VI) co-treated with epigallocatechin gallate] results in decreased expression of DLK2 mRNA (PMID 22079256)
- [potassium chromate(VI) co-treated with epigallocatechin gallate] results in increased expression of DLL4 mRNA (PMID 22079256)
- [potassium chromate(VI) co-treated with epigallocatechin gallate] results in decreased expression of DMAP1 mRNA (PMID 22079256)
- [potassium chromate(VI) co-treated with epigallocatechin gallate] results in decreased expression of DMXL1 mRNA (PMID 22079256)
- [potassium chromate(VI) co-treated with epigallocatechin gallate] results in decreased expression of DMXL2 mRNA (PMID 22079256)
- [potassium chromate(VI) co-treated with epigallocatechin gallate] results in decreased expression of DNA2 mRNA (PMID 22079256)
- [potassium chromate(VI) co-treated with epigallocatechin gallate] results in decreased expression of DNAAF19 mRNA (PMID 22079256)
- [potassium chromate(VI) co-treated with epigallocatechin gallate] results in decreased expression of DNAAF2 mRNA (PMID 22079256)
- [potassium chromate(VI) co-treated with epigallocatechin gallate] results in decreased expression of DNAJB4 mRNA (PMID 22079256)
- [potassium chromate(VI) co-treated with epigallocatechin gallate] results in decreased expression of DNAJB5 mRNA (PMID 22079256)
- [potassium chromate(VI) co-treated with epigallocatechin gallate] results in decreased expression of DNAJC13 mRNA (PMID 22079256)
- [potassium chromate(VI) co-treated with epigallocatechin gallate] results in decreased expression of DNAJC14 mRNA (PMID 22079256)
- [potassium chromate(VI) co-treated with epigallocatechin gallate] results in decreased expression of DNAJC19 mRNA (PMID 22079256)
- [potassium chromate(VI) co-treated with epigallocatechin gallate] results in decreased expression of DNAJC28 mRNA (PMID 22079256)
- [potassium chromate(VI) co-treated with epigallocatechin gallate] results in increased expression of DNHD1 mRNA (PMID 22079256)
- [Gallic Acid co-treated with gallocatechol co-treated with epigallocatechin gallate co-treated with epicatechin gallate] inhibits the reaction [Hydrogen Peroxide results in decreased expression of DNM1L protein] (PMID 29061316)
- [potassium chromate(VI) co-treated with epigallocatechin gallate] results in decreased expression of DNM3 mRNA (PMID 22079256)
- epigallocatechin gallate binds to and results in decreased activity of DNMT1 protein (PMID 14633667)
- epigallocatechin gallate inhibits the reaction [sodium arsenite results in increased expression of DNMT1 mRNA] (PMID 38146662)
- epigallocatechin gallate inhibits the reaction [sodium arsenite results in increased expression of DNMT1 protein] (PMID 38146662)
- Magnesium promotes the reaction [epigallocatechin gallate results in decreased activity of DNMT1 protein] (PMID 16037419)
- epigallocatechin gallate inhibits the reaction [sodium arsenite affects the expression of DNMT3A mRNA] (PMID 38146662)
- [potassium chromate(VI) co-treated with epigallocatechin gallate] results in decreased expression of DNMT3B mRNA (PMID 22079256)
- [potassium chromate(VI) co-treated with epigallocatechin gallate] results in decreased expression of DNPEP mRNA (PMID 22079256)
- [potassium chromate(VI) co-treated with epigallocatechin gallate] results in decreased expression of DNTTIP1 mRNA (PMID 22079256)
- [potassium chromate(VI) co-treated with epigallocatechin gallate] results in increased expression of DNTTIP2 mRNA (PMID 22079256)
- [potassium chromate(VI) co-treated with epigallocatechin gallate] results in decreased expression of DOCK10 mRNA (PMID 22079256)
- [potassium chromate(VI) co-treated with epigallocatechin gallate] results in decreased expression of DOCK11 mRNA (PMID 22079256)
- [potassium chromate(VI) co-treated with epigallocatechin gallate] results in decreased expression of DOCK7 mRNA (PMID 22079256)
- [potassium chromate(VI) co-treated with epigallocatechin gallate] results in decreased expression of DOCK9 mRNA (PMID 22079256)
- [potassium chromate(VI) co-treated with epigallocatechin gallate] results in decreased expression of DOK1 mRNA (PMID 22079256)
- [potassium chromate(VI) co-treated with epigallocatechin gallate] results in decreased expression of DOP1B mRNA (PMID 22079256)
- [potassium chromate(VI) co-treated with epigallocatechin gallate] results in decreased expression of DPH6 mRNA (PMID 22079256)
- [potassium chromate(VI) co-treated with epigallocatechin gallate] results in decreased expression of DPP4 mRNA (PMID 22079256)
- [potassium chromate(VI) co-treated with epigallocatechin gallate] results in decreased expression of DRAM1 mRNA (PMID 22079256)
- epigallocatechin gallate inhibits the reaction [[Quinpirole binds to and results in increased activity of DRD2 protein] inhibits the reaction [Colforsin results in increased abundance of Cyclic AMP]] (PMID 17958328)
- [potassium chromate(VI) co-treated with epigallocatechin gallate] results in decreased expression of DROSHA mRNA (PMID 22079256)
- [potassium chromate(VI) co-treated with epigallocatechin gallate] results in decreased expression of DSCC1 mRNA (PMID 22079256)
- [potassium chromate(VI) co-treated with epigallocatechin gallate] results in decreased expression of DSE mRNA (PMID 22079256)
- [potassium chromate(VI) co-treated with epigallocatechin gallate] results in decreased expression of DST mRNA (PMID 22079256)
- [potassium chromate(VI) co-treated with epigallocatechin gallate] results in decreased expression of DTD2 mRNA (PMID 22079256)
- [potassium chromate(VI) co-treated with epigallocatechin gallate] results in decreased expression of DTNBP1 mRNA (PMID 22079256)
- [potassium chromate(VI) co-treated with epigallocatechin gallate] results in decreased expression of DTWD2 mRNA (PMID 22079256)
- [potassium chromate(VI) co-treated with epigallocatechin gallate] results in decreased expression of DUS2 mRNA (PMID 22079256)
- [potassium chromate(VI) co-treated with epigallocatechin gallate] results in increased expression of DUSP5 mRNA (PMID 22079256)
- [potassium chromate(VI) co-treated with epigallocatechin gallate] results in increased expression of DUSP6 mRNA (PMID 22079256)
- [potassium chromate(VI) co-treated with epigallocatechin gallate] results in increased expression of DUSP7 mRNA (PMID 22079256)
- [potassium chromate(VI) co-treated with epigallocatechin gallate] results in increased expression of DUSP8 mRNA (PMID 22079256)
- [potassium chromate(VI) co-treated with epigallocatechin gallate] results in decreased expression of DYNC2I1 mRNA (PMID 22079256)
- [potassium chromate(VI) co-treated with epigallocatechin gallate] results in decreased expression of DYNLT1 mRNA (PMID 22079256)
- [potassium chromate(VI) co-treated with epigallocatechin gallate] results in decreased expression of DZIP3 mRNA (PMID 22079256)
- [potassium chromate(VI) co-treated with epigallocatechin gallate] results in increased expression of EAF1 mRNA (PMID 22079256)
- [potassium chromate(VI) co-treated with epigallocatechin gallate] results in decreased expression of EBAG9 mRNA (PMID 22079256)
- [potassium chromate(VI) co-treated with epigallocatechin gallate] results in increased expression of ECE1 mRNA (PMID 22079256)
- [potassium chromate(VI) co-treated with epigallocatechin gallate] results in decreased expression of ECI2 mRNA (PMID 22079256)
- [potassium chromate(VI) co-treated with epigallocatechin gallate] results in increased expression of ECM1 mRNA (PMID 22079256)
- [potassium chromate(VI) co-treated with epigallocatechin gallate] results in decreased expression of ECT2 mRNA (PMID 22079256)
- [potassium chromate(VI) co-treated with epigallocatechin gallate] results in decreased expression of EDEM3 mRNA (PMID 22079256)
- epigallocatechin gallate inhibits the reaction [Hydrogen Peroxide results in increased expression of EDN1 mRNA] (PMID 20021702)
- [potassium chromate(VI) co-treated with epigallocatechin gallate] results in decreased expression of EDNRB mRNA (PMID 22079256)
- [potassium chromate(VI) co-treated with epigallocatechin gallate] results in decreased expression of EEA1 mRNA (PMID 22079256)
- [potassium chromate(VI) co-treated with epigallocatechin gallate] results in increased expression of EEF1A1 mRNA (PMID 22079256)
- [potassium chromate(VI) co-treated with epigallocatechin gallate] results in decreased expression of EEF2K mRNA (PMID 22079256)
- [potassium chromate(VI) co-treated with epigallocatechin gallate] results in decreased expression of EEIG2 mRNA (PMID 22079256)
- [potassium chromate(VI) co-treated with epigallocatechin gallate] results in decreased expression of EFHC1 mRNA (PMID 22079256)
- [potassium chromate(VI) co-treated with epigallocatechin gallate] results in decreased expression of EFL1 mRNA (PMID 22079256)
